Reaction: beta-L-fucose 1-phosphate + 2 H(+) + Protein histidine = alpha-L-fucose + Protein N(pi)-phospho-L-histidine
Mass and charge balanced.
Compounds:
- beta-L-fucose 1-phosphate (MNXM1107990; chebi:57268), C6H11O8P, charge -2, SMILES C[C@@H]1O[C@H](OP(=O)([O-])[O-])[C@@H](O)[C@H](O)[C@@H]1O
- H(+) (MNXM1; mnx:PROTON), H, charge 1, SMILES [H+]
- Protein histidine (MNXM3704; keggC:C00615), C7H8N4O2*2, charge 0, SMILES [*]NC(=O)[C@H](CC1=CNC=N1)NC([*])=O
- alpha-L-fucose (MNXM1364298; chebi:42548), C6H12O5, charge 0, SMILES C[C@@H]1O[C@@H](O)[C@@H](O)[C@H](O)[C@@H]1O
- Protein N(pi)-phospho-L-histidine (MNXM90093; keggC:C04261), C7H9N4O5P*2, charge 0, SMILES [*]NC(=O)[C@H](CC1=CN=CN1P(=O)(O)O)NC([*])=O

The same reaction in each source database:
- ModelSEED: L-Fucose + Protein N-pros-phosphohistidine = L-Fucose 1-phosphate + Protein histidine

Names: R08860
EC numbers: 2.7.1.69 (Transferred entry: 2.7.1.191, 2.7.1.192, 2.7.1.193, 2.7.1.194, 2.7.1.195, 2.7.1.196, 2.7.1.197, 2.7.1.198, 2.7.1.199, 2.7.1.200, 2.7.1.201, 2.7.1.202, 2.7.1.203, 2.7.1.204, 2.7.1.205, 2.7.1.206, 2.7.1.207 and 2.7.1.208)
Source identifiers: ModelSEED rxn15825
MetaNetX MNXR173596
